Organism: Homo sapiens
Source: OmniPath curated transcription factor targets

Targets, with the resources that list them (490):
- A2ML1: ENCODE-distal
- ADGRF1: ENCODE-distal
- ADGRF4: ENCODE-distal
- ADGRG5: ENCODE-proximal
- ADM: ENCODE-proximal
- ADTRP: DoRothEA, ENCODE-distal, ENCODE-proximal, ReMap
- AFAP1L2: ENCODE-distal
- AFF3: DoRothEA, ENCODE-proximal, ReMap
- AFTPH: ENCODE-distal
- AGR2: ENCODE-distal
- AGR3: ENCODE-distal
- AIG1: ENCODE-distal
- ALDH3B2: ENCODE-distal
- ALOX15B: ENCODE-distal
- ALOX5AP: ENCODE-distal
- ALS2CL: ENCODE-distal
- AMZ1: ENCODE-distal
- ANKRD30BL: ENCODE-proximal
- ANO1: ENCODE-distal
- ANXA3: ENCODE-distal
- AP3M2: ENCODE-proximal
- APBB1IP: ARACNe-GTEx, DoRothEA, ENCODE-distal, ReMap
- APLP2: ENCODE-distal
- APP: ENCODE-distal
- APPBP2 (amyloid beta precursor protein binding protein 2): ENCODE-distal
- ARHGAP27: ENCODE-distal
- ARHGAP32: ENCODE-distal
- ARID3B: ENCODE-proximal
- ARPC1A: ENCODE-distal
- ARSB: DoRothEA, ENCODE-proximal, ReMap
- ASB2: ENCODE-proximal
- ASCL1: ENCODE-distal
- ASXL1: ENCODE-proximal
- AURKB (aurora kinase B): ENCODE-distal
- AUTS2: DoRothEA, ENCODE-distal, ReMap
- BCAS1: ENCODE-distal
- BCAS4: ENCODE-distal
- BCL2A1: ENCODE-distal
- BCLAF1: ENCODE-distal
- BHLHE40: DoRothEA, ENCODE-proximal, ReMap
- BID: ENCODE-proximal
- BLK (BLK proto-oncogene, Src family tyrosine kinase): DoRothEA, ENCODE-proximal, ReMap
- BORCS6: ENCODE-proximal
- C16orf54: ENCODE-distal
- C19orf33: ENCODE-distal
- C1orf116: ENCODE-distal
- CA12: ENCODE-distal
- CA2: ENCODE-distal
- CACNG4: ENCODE-distal
- CALCR: ENCODE-distal
- CALML3: ENCODE-distal
- CALML5: ENCODE-distal
- CAPG: ENCODE-distal
- CAPS: ENCODE-distal
- CARM1: ENCODE-proximal
- CASP14 (caspase 14): ENCODE-distal
- CBX5 (chromobox 5): ENCODE-distal
- CCDC102A (coiled-coil domain containing 102A): ENCODE-proximal
- CCDC163: ENCODE-proximal
- CCDC28B: ENCODE-distal
- CCL3: ENCODE-proximal
- CCNK: ENCODE-distal
- CCR10: ENCODE-distal
- CCR5: ENCODE-proximal
- CCR7: ARACNe-GTEx, DoRothEA, ENCODE-distal, ENCODE-proximal, ReMap
- CCR9: CollecTRI, ENCODE-proximal, ExTRI; PMID 23460729
- CD19: ENCODE-distal
- CD2: CollecTRI, DoRothEA, TRRUST; PMID 22592317
- CD200R1: ENCODE-proximal
- CD22: ENCODE-distal
- CD37: ENCODE-distal
- CD44: ENCODE-distal
- CD59: ENCODE-distal
- CD70: ENCODE-distal
- CD86 (CD86 molecule): DoRothEA, ENCODE-proximal, ReMap
- CDCA7L: ENCODE-proximal
- CDKAL1: DoRothEA, ENCODE-proximal, ReMap
- CDKL1: ENCODE-distal
- CEACAM5: ENCODE-distal
- CENPM: ENCODE-distal
- CFAP263: ENCODE-proximal
- CHD3: ENCODE-distal
- CHD6: ENCODE-distal
- CIITA: DoRothEA, ENCODE-distal, ENCODE-proximal, ReMap
- CLDN1: ENCODE-distal
- CLDN9 (claudin 9): ENCODE-distal
- CLEC17A: ENCODE-distal, ENCODE-proximal
- CLEC2D: ENCODE-proximal
- CLLU1: ENCODE-distal
- CLNK: DoRothEA, ENCODE-distal, ReMap
- CNPY3 (canopy FGF signaling regulator 3): ENCODE-proximal
- COL1A2: ENCODE-distal
- CORO1A: ENCODE-distal
- CRCT1: ENCODE-distal
- CRTAM (cytotoxic and regulatory T cell molecule): ENCODE-distal
- CRYBG1 (crystallin beta-gamma domain containing 1): ENCODE-distal
- CRYZL1: ENCODE-distal
- CSF2: ENCODE-distal
- CTSV: ENCODE-distal
- CTSZ: ENCODE-proximal
- CTU2: ENCODE-distal
- CUEDC1: DoRothEA, ENCODE-proximal, ReMap
- CYB561: ENCODE-distal
- CYP1B1: ENCODE-distal
- CYP27B1: ENCODE-distal
- DARS1: ENCODE-distal
- DCAKD: ENCODE-proximal
- DDX17: ENCODE-distal
- DEGS2: ENCODE-distal
- DENND1C: ENCODE-distal
- DLK2: ENCODE-distal
- DMKN: ENCODE-distal
- DMRT2: ENCODE-distal
- DNAJC18: ENCODE-proximal
- DSC1: ENCODE-distal
- DSC2: ENCODE-distal
- DSG1: ENCODE-distal
- DSG3: ENCODE-distal
- DST: DoRothEA, ENCODE-distal, ReMap
- DTHD1: DoRothEA, ENCODE-proximal, ReMap
- DUOX1: ENCODE-distal
- DUOXA1: ENCODE-distal
- DUSP22: DoRothEA, ENCODE-proximal, ReMap
- DUSP5 (dual specificity phosphatase 5): ENCODE-proximal
- DYNLL2: ENCODE-distal
- DYNLT1: ENCODE-proximal
- EBI3 (Epstein-Barr virus induced 3): ENCODE-distal
- EGR2: DoRothEA, ENCODE-proximal, ReMap
- EHF: DoRothEA, ENCODE-distal, ReMap
- EIF4A2: ENCODE-distal
- EIF4E: ENCODE-proximal
- EPGN: ENCODE-distal
- EPS15L1: ENCODE-distal
- ERBB3: ENCODE-distal
- ERP29: ENCODE-proximal
- ETFB: ENCODE-distal
- ETV4: ENCODE-distal
- EVL (Enah/Vasp-like): ENCODE-distal
- FABP6: ENCODE-distal
- FAHD2B: ENCODE-distal
- FANCA: ENCODE-distal
- FAT1: ENCODE-distal
- FBXW7: ENCODE-distal
- FCER2: ENCODE-distal
- FERMT1: ENCODE-distal
- FGFR3: ENCODE-distal
- FLG: ENCODE-distal
- FMN1: ENCODE-distal
- FOXO3: ENCODE-proximal
- FREM2: ENCODE-distal
- FRMD6: ENCODE-distal
- FUT3: ENCODE-distal
- FUT8: ENCODE-distal
- FXYD3: ENCODE-distal
- GALNT1: ENCODE-distal
- GATA3 (GATA binding protein 3): ENCODE-distal
- GBP6: ENCODE-distal
- GCLC: ENCODE-distal
- GFI1: ENCODE-distal
- GJB3: ENCODE-distal
- GJB4: ENCODE-distal
- GJB5: ENCODE-distal
- GLI1 (GLI family zinc finger 1): ENCODE-distal
- GNA15: ENCODE-distal
- GNGT2: ENCODE-distal
- GPR132: ENCODE-distal, ENCODE-proximal
- GPR15: ENCODE-proximal
- GPR15LG (G protein-coupled receptor 15 ligand): ENCODE-distal
- GPR18: ENCODE-distal
- GPR183 (G protein-coupled receptor 183): ENCODE-distal
- GPR25: ENCODE-proximal
- GPR31: ENCODE-proximal
- GPR55 (G protein-coupled receptor 55): ENCODE-distal, ENCODE-proximal
- GPR65: ENCODE-distal
- GPR87: ENCODE-distal
- GPX4 (glutathione peroxidase 4): ENCODE-proximal
- GRAP2: ENCODE-distal
- GREB1: ENCODE-distal
- GRHL3: ENCODE-distal
- GSC: ENCODE-distal
- GSDMA (gasdermin A): ENCODE-distal
- GSDMC: ENCODE-distal
- GSDME: ENCODE-distal
- HCAR2: ENCODE-distal
- HCST: ENCODE-distal
- HEPHL1: ENCODE-distal
- HLA-DMA: ENCODE-distal
- HLA-DMB (major histocompatibility complex, class II, DM beta): ENCODE-distal
- HLA-DPA1: ENCODE-distal
- HLA-DPB1: ENCODE-distal
- HLA-DQA1: ENCODE-distal
- HLA-DQA2: ENCODE-distal
- HLA-DQB1: ENCODE-distal
- HLA-DRA: ENCODE-distal
- HLA-DRB1: ENCODE-distal
- HMSD: ENCODE-distal
- HSH2D: ENCODE-distal
- HSP90B1 (heat shock protein 90 beta family member 1): ENCODE-proximal
- HVCN1: ENCODE-distal
- ICAM3 (intercellular adhesion molecule 3): ENCODE-distal
- ICOS: ENCODE-distal
- IFI27: ENCODE-distal
- IFIT1: ENCODE-distal
- IGFL1: ENCODE-distal
- IGFL3: ENCODE-distal
- IGFLR1: ENCODE-distal
- IKZF2: ENCODE-distal
- IKZF3: ARACNe-GTEx, DoRothEA, ENCODE-distal, ReMap
- IL10: CollecTRI, CytReg, ENCODE-proximal; PMID 28166218
- IL12RB1: ENCODE-distal, ENCODE-proximal
- IL16: DoRothEA, ENCODE-proximal, ReMap
- IL1A: ENCODE-distal
- IL1B: ENCODE-distal
- IL1R2: ARACNe-GTEx, DoRothEA, ENCODE-distal, ReMap
- IL1RN: ENCODE-distal
- IL20RB: ENCODE-distal
- IL21R: DoRothEA, ENCODE-distal, ENCODE-proximal, ReMap
- IL23R: ENCODE-distal, ENCODE-proximal
- IL36G (interleukin 36 gamma): ENCODE-distal
- IL4I1: ENCODE-distal
- INPP4B: ENCODE-distal
- IPCEF1: DoRothEA, ENCODE-proximal, ReMap
- IQCE: ENCODE-distal
- IRAG2: DoRothEA, ENCODE-distal, ENCODE-proximal, ReMap
- IRF2: ENCODE-distal
- ISCU: ENCODE-proximal
- ITGAL: ENCODE-distal, ENCODE-proximal
- ITGAX: ENCODE-distal
- ITGB1 (integrin subunit beta 1): ENCODE-proximal
- ITGB4: ENCODE-distal
- ITGB7: ENCODE-distal
- IVL: ENCODE-distal
- KIAA0930: ENCODE-distal
- KLC3: ENCODE-distal
- KLF1: ENCODE-distal
- KLF6: ENCODE-distal
- KLK8: ENCODE-distal
- KMT2B (lysine methyltransferase 2B): ENCODE-proximal
- KMT2D: ENCODE-proximal
- KRT1: ENCODE-distal
- KRT13: ENCODE-distal
- KRT14: ENCODE-distal
- KRT15: ENCODE-distal
- KRT16: ENCODE-distal
- KRT17: ENCODE-distal
- KRT18: ENCODE-distal
- KRT19: ENCODE-distal
- KRT222: ENCODE-distal
- KRT31: ENCODE-distal
- KRT5: ENCODE-distal
- KRT6A: ENCODE-distal
- KRT6C: ENCODE-distal
- KRT75: ENCODE-distal
- KRTDAP: ENCODE-distal
- KSR1 (kinase suppressor of ras 1): DoRothEA, ENCODE-proximal, ReMap
- LAD1: ENCODE-distal
- LAMA3: ENCODE-distal
- LAMC2: ENCODE-distal
- LAPTM5: ARACNe-GTEx, DoRothEA, ENCODE-proximal, ReMap
- LAT: ENCODE-distal
- LCP1: ENCODE-distal
- LDHA: ENCODE-distal
- LGALS7B: ENCODE-distal
- LILRB1: ENCODE-proximal
- LIMK2: ENCODE-distal
- LIPG: ENCODE-distal
- LITAF: ENCODE-distal
- LSR: ENCODE-distal
- LTB4R2: ENCODE-distal
- LY86: ENCODE-distal
- LYL1: ENCODE-proximal
- LYPD5: ENCODE-distal
- MAP1LC3B2: ENCODE-proximal
- MAP3K14: DoRothEA, ENCODE-proximal, ReMap
- MAP3K5: DoRothEA, ENCODE-distal, HOCOMOCO, ReMap
- MAPT: ENCODE-distal
- MDFI: ENCODE-distal
- MGAT5: DoRothEA, ENCODE-proximal, ReMap
- MGLL: DoRothEA, ENCODE-distal, ReMap
- MLPH: ENCODE-distal
- MMACHC: ENCODE-proximal
- MMP10: ENCODE-distal
- MPEG1: ENCODE-proximal
- MRPS10 (mitochondrial ribosomal protein S10): ENCODE-proximal
- MSC: ENCODE-proximal
- MSX2: ENCODE-distal
- MTRNR2L1: ENCODE-proximal
- MTRNR2L2: ENCODE-proximal
- MTRNR2L8: ENCODE-proximal
- MX2: ENCODE-proximal
- MYH14: ENCODE-distal
- MYL2: ENCODE-distal
- MYO1B: ENCODE-distal
- MZT2B: ENCODE-distal
- NAPSA: ENCODE-distal
- NCF2: ENCODE-proximal
- NCOA3: ENCODE-distal
- NECTIN4: ENCODE-distal
- NEK6: DoRothEA, ENCODE-distal, ENCODE-proximal, HOCOMOCO, ReMap
- NFKBIA: ENCODE-proximal
- NIBAN3: ENCODE-distal
- NLRP3: ENCODE-proximal
- NMT1: ENCODE-proximal
- NOD2: ENCODE-distal
- NPNT: ENCODE-distal
- NR0B2: ENCODE-distal
- NUBP1: ENCODE-proximal
- NUCLEOLIN: ENCODE-distal
- OPTN: ENCODE-distal
- P2RY10: ENCODE-distal
- P2RY11: ENCODE-distal
- P2RY8 (P2Y receptor family member 8): DoRothEA, ENCODE-proximal, ReMap
- PALLD: ENCODE-distal
- PARP15: DoRothEA, ENCODE-proximal, ReMap
- PDCD1LG2: ENCODE-proximal
- PERP: ENCODE-distal
- PFKFB3: DoRothEA, ENCODE-proximal, ReMap
- PGCKA1: ENCODE-distal
- PGK1: ENCODE-distal
- PIK3CG: ENCODE-proximal
- PKM: ENCODE-proximal
- PKP1: ENCODE-distal
- PLA1A: ENCODE-distal
- PLCG2 (phospholipase C gamma 2): DoRothEA, ENCODE-distal, ReMap
- PLEK: ENCODE-distal
- PLK1: ENCODE-proximal
- POC1B: ENCODE-distal
- POLI: DoRothEA, ENCODE-proximal, ReMap
- POLR2E: ENCODE-proximal
- PPM1D: ENCODE-distal
- PPM1M (protein phosphatase, Mg2+/Mn2+ dependent 1M): ENCODE-proximal
- PPP2CB: ENCODE-distal
- PRDM1 (PR/SET domain 1): ENCODE-proximal
- PRKCB: ARACNe-GTEx, DoRothEA, ENCODE-proximal, ReMap
- PRNP: ENCODE-distal
- PROM2: ENCODE-distal
- PRR15L: ENCODE-distal
- PSMB9: ENCODE-distal
- PSTPIP1: ENCODE-distal
- PTAFR: ENCODE-proximal
- PTHLH: ENCODE-distal
- PTP4A2: DoRothEA, ENCODE-proximal, ReMap
- PTPN3: DoRothEA, ENCODE-proximal, ReMap
- PTPRC: ENCODE-distal
- PTPRE: ENCODE-distal
- PYGL: ENCODE-distal
- RAB11FIP1: DoRothEA, ENCODE-proximal, ReMap
- RAB38: ENCODE-distal
- RAB8A: ENCODE-proximal
- RABGAP1L: DoRothEA, ENCODE-proximal, HOCOMOCO, ReMap
- RAPGEFL1: ENCODE-distal
- RASAL3: ENCODE-distal
- RASSF2: ENCODE-distal
- RBM25: ENCODE-distal
- RCL1: ENCODE-distal
- RDX: ENCODE-distal
- RECQL5: ENCODE-distal
- RFFL: ENCODE-proximal
- RFTN1: DoRothEA, ENCODE-proximal, ReMap
- RGS12: ENCODE-distal
- RHCG: ENCODE-distal
- RHEX: ENCODE-proximal
- RHOH: ARACNe-GTEx, DoRothEA, ENCODE-distal, ReMap
- RNASE7: ENCODE-distal
- RNF213: ENCODE-proximal
- RPS6KA1: ENCODE-distal
- RPS6KB1: ENCODE-distal
- RSPH1: ENCODE-distal
- RUBCNL: DoRothEA, ENCODE-distal, ReMap
- RUNX1: ARACNe-GTEx, DoRothEA, ENCODE-proximal, ReMap
- RUNX3: ENCODE-distal
- S100A11: ENCODE-distal
- SART3 (spliceosome associated factor 3, U4/U6 recycling protein): ENCODE-proximal
- SBF2: ENCODE-proximal
- SBSN: ENCODE-distal
- SCAMP2: ENCODE-proximal
- SCEL: ENCODE-distal
- SCIMP: ENCODE-proximal
- SDR16C5: ENCODE-distal
- SDR42E1: ENCODE-distal
- SEMA3C: ENCODE-distal
- SEMA3E (semaphorin 3E): ENCODE-distal
- SEMA7A: ENCODE-distal
- SERINC2: ENCODE-distal
- SERPINB10: ENCODE-distal
- SERPINB13: ENCODE-distal
- SERPINB2: ENCODE-distal
- SERPINB3: ENCODE-distal
- SERPINB5: ENCODE-distal
- SERPINB7: ENCODE-distal
- SERPINE2: ENCODE-distal
- SFN: ENCODE-distal
- SH2B3: DoRothEA, ENCODE-proximal, ReMap
- SH3RF2: ENCODE-distal
- SKAP1: ENCODE-distal
- SLC13A3: ENCODE-distal
- SLC16A14: ENCODE-distal
- SLC1A4: ENCODE-proximal
- SLC2A5: ENCODE-distal
- SLC35D4: DoRothEA, ENCODE-distal, ReMap
- SLC39A5 (solute carrier family 39 member 5): ENCODE-distal
- SLC41A2: ENCODE-proximal
- SLC45A2 (solute carrier family 45 member 2): ENCODE-distal
- SLC4A4: ENCODE-proximal
- SLC7A8: ENCODE-distal
- SLC9A1: ENCODE-distal
- SMAGP: ENCODE-distal
- SMARCE1 (SWI/SNF related BAF chromatin remodeling complex subunit E1): ENCODE-distal
- SNX20: ENCODE-distal
- SOX15: ENCODE-distal
- SP140: DoRothEA, ENCODE-distal, ReMap
- SPDEF: ENCODE-distal
- SPIB: ENCODE-distal
- SPN: ENCODE-distal
- SRCAP: ENCODE-distal
- SRPX: ENCODE-distal
- ST14 (ST14 transmembrane serine protease matriptase): ENCODE-distal
- ST3GAL1: ARACNe-GTEx, DoRothEA, ENCODE-distal, ReMap
- ST6GALNAC2: ENCODE-distal
- STARD13: DoRothEA, ENCODE-distal, ReMap
- STK17A (serine/threonine kinase 17a): ENCODE-proximal
- STX17: ENCODE-distal
- STX5 (syntaxin 5): ENCODE-proximal
- SULT1A4: ENCODE-distal
- SULT2B1: ENCODE-distal
- SYTL2 (synaptotagmin like 2): ENCODE-distal
- SYTL3: ENCODE-proximal
- TAC3 (tachykinin precursor 3): ENCODE-distal
- TACSTD2: ENCODE-proximal
- TBX21: ENCODE-distal
- TFF1: ENCODE-distal
- TFPI2: ENCODE-distal
- TGM1: ENCODE-distal
- THBS1: ENCODE-distal
- THSD4: ENCODE-distal
- TINAGL1 (tubulointerstitial nephritis antigen like 1): ENCODE-distal
- TLR1 (toll like receptor 1): ENCODE-distal
- TLR10: ENCODE-distal
- TLR6: ENCODE-distal
- TLR7: ENCODE-distal
- TMEM116: ENCODE-proximal
- TMEM150C: ENCODE-distal
- TMEM154: ENCODE-distal
- TMEM156: ENCODE-proximal
- TNFRSF13B: ENCODE-proximal
- TNFRSF13C (TNF receptor superfamily member 13C): ENCODE-distal
- TNFRSF17: ENCODE-distal
- TNFRSF8: ARACNe-GTEx, DoRothEA, ENCODE-proximal, HOCOMOCO, ReMap
- TNFSF14: ENCODE-proximal
- TNIP2: ENCODE-proximal
- TNS4: ENCODE-distal
- TP53AIP1: ENCODE-distal
- TP63: DoRothEA, ENCODE-distal, ReMap
- TP73: ENCODE-proximal
- TPD52: DoRothEA, ENCODE-distal, ReMap
- TRAF1: ENCODE-proximal
- TRAF3: ENCODE-distal
- TRAF3IP3: ENCODE-proximal
- TRIM69: ENCODE-distal
- TRPM4: ENCODE-distal
- TSPAN12: ENCODE-distal
- TSPAN14: ENCODE-distal
- TSPO: ENCODE-distal
- TSPOAP1: ENCODE-proximal
- TUBA8: ENCODE-proximal
- TUFT1: ENCODE-distal
- UBALD2: ENCODE-proximal
- UBC: DoRothEA, ENCODE-proximal, ReMap
- UBE2G1: ENCODE-proximal
- UPF2: ENCODE-proximal
- UPK1B: ENCODE-distal
- UPK2: ENCODE-distal
- UPK3BL1: ENCODE-distal
- VGLL1: ENCODE-distal
- VIM (vimentin): ENCODE-proximal
- WDR74: ENCODE-proximal
- WRAP73: ENCODE-proximal
- WWOX: ENCODE-distal
- XG: ENCODE-distal
- YAP1: ENCODE-distal
- ZBP1: ENCODE-proximal
- ZBTB17: ENCODE-proximal
- ZBTB32: ENCODE-distal, ENCODE-proximal
- ZC3H7A: ENCODE-distal
- ZC3HAV1: ENCODE-proximal
- ZCCHC7: DoRothEA, ENCODE-distal, ReMap
- ZG16B: ENCODE-distal
- ZNF267 (zinc finger protein 267): ENCODE-proximal
- ZNF365: DoRothEA, ENCODE-distal, ReMap
- ZNF750: ENCODE-distal

Transcription factor: BATF (basic leucine zipper ATF-like transcription factor)
